Automatic matches of the figure's words to Homo sapiens gene names (unchecked): NFKB1, MMP2, MMP9

Caption: An illustration of the proposed mechanism of prevention of NE-induced cardiotoxicity by curcumin through downregulation of gelatinase B. It shows that curcumin targets different signaling players in the pathway.
Paper: Curcumin Suppresses Gelatinase B Mediated Norepinephrine Induced Stress in H9c2 Cardiomyocytes. Shrey Kohli, et al. PLoS One. 2013;8(10):e76519. PMC3792053, F6
Pathway figure: Curcumin Suppresses Gelatinase B Mediated Norepinephrine Induced Stress in H9c2 Cardiomyocytes
